Pyrazole (cpd00372) in ModelSEED biochemistry

formula C3H4N2, charge 0, mass 68.0; SMILES c1cn[nH]c1; InChIKey WTKZEGDFNFYCGP-UHFFFAOYSA-N

Synonyms: 1,2-Diazole; 1,2-diazole; 1H-Pyrazol; 1H-pyrazole; Hpz

KEGG C00481; MetaCyc PYRAZOLE; ChEBI 17241

Formed in:
- 2-pyrazoline => 2 H+ + Pyrazole (rxn24293)
- 2-pyrazoline + Acceptor <=> Pyrazole + Donor-H2 (rxn41712)
Consumed in:
- L-Serine + Pyrazole <=> H2O + beta-Pyrazol-1-ylalanine (rxn01711, EC 4.2.1.50)
- Pyrazole + O-Acetyl-L-serine => Acetate + H+ + beta-Pyrazol-1-ylalanine (rxn02248, EC 2.5.1.51)